CHS6 (SGD:S000003635)
GO-CAM causal activity model. Organism: Saccharomyces cerevisiae S288C.

Annotated activities:
- CHS6 has no recorded molecular function [GO_REF:0000015]
- CHS6 acts in chitin biosynthetic process [PMID 9614194]
- CHS6 acts in Golgi to plasma membrane transport [PMID 11879634]
Other statements:
- CHS6 (located in cytosol) [PMID 26928762]
- CHS6 (located in trans-Golgi network transport vesicle) [PMID 16498409]
- CHS6 (part of exomer complex) [PMID 23000721]